Organism: Homo sapiens
Assembly: Heterodimer

Components:
- BACH2 (Transcription regulator protein BACH2, UniProt Q9BYV9), 1 copy
- NFE2L3 (Nuclear factor erythroid 2-related factor 3, UniProt Q9Y4A8), 1 copy

Evidence: physical interaction evidence used in manual assertion (ECO:0000353); intact:EBI-26590547
References: PMID 23661758, PMID 28186491, PMID 20102225

Complex: bZIP transcription factor complex, BACH2-NFE2L3
Complex Portal accession: CPX-2471

Transcription factor complex which binds to a specific DNA consensus sequence to regulate transcription. The DNA recognition sequence depends on the composition of the bZIP dimer with the complex either binding to the preferred region of one of the partners or to a novel bZIP cognate site.

Properties: Dimerization is mediated by the basic leucine-zipper (bZIP) 60-80 amino acid domain, consisting of a highly conserved DNA binding basic region and a more diversified leucine zipper dimerization region. The latter domain adopts an alpha helical structure where leucine, or leucine-like, side chains line up on the same side of the helix and interact with the alpha helix of the leucine zipper of the other family member to enable dimer formation. DNA binding specificity appears to be linked to low-affinity binding sites which guide transcription factors to their cognate target sites.

Gene Ontology: RNA polymerase II transcription regulatory region sequence-specific DNA binding (GO:0000977); regulation of transcription by RNA polymerase II (GO:0006357); DNA-binding transcription factor activity, RNA polymerase II-specific (GO:0000981); nucleus (GO:0005634); RNA polymerase II transcription regulator complex (GO:0090575)